Organism: Schizosaccharomyces pombe 972h-
Assembly: Heteropentamer

Components:
1. rfc3 (Replication factor C subunit 3, UniProt O14003), 1 copy
2. elg1 (Telomere length regulation protein elg1, UniProt O43086), 1 copy
3. rfc4 (Replication factor C subunit 4, UniProt O94449), 1 copy
4. rfc5 (Replication factor C subunit 5, UniProt O94697), 1 copy
5. rfc2 (Replication factor C subunit 2, UniProt Q09843), 1 copy

Evidence: biological system reconstruction evidence based on inference from background scientific knowledge used in manual assertion (ECO:0005547)
References: PMID 16040599

Complex: DNA replication factor C complex, elg1 variant
Complex Portal accession: CPX-26452
Also called: RFC complex; Activator 1 complex

DNA-dependent ATPase clamp-unloader complex that acts to remove PCNA (Q03392, CPX-547) remaining on DNA after the completion of DNA replication and repair during the S phase of the cell cycle. The complex binds to DNA-loaded PCNA to induce opening of the PCNA ring, leading to the release of ELG1-RFC bound-PCNA.

Properties: RFC consists of five subunits in a spiral arrangement, each subunit being AAA+ family proteins, and the complex contains four ATP sites located at subunit interfaces. A cavity exists in the center of this protein spiral that accommodates double-stranded DNA. Conserved polar and positively charged residues line the cavity and interact with DNA. There is a gap between two subunits, elg1 and rfc5, which may provide an exit path for single-stranded DNA from the central cavity.

Gene Ontology: Elg1 RFC-like complex (GO:0031391); ATP binding (GO:0005524); DNA clamp loader activity (GO:0003689); DNA replication checkpoint signaling (GO:0000076); DNA binding (GO:0003677)